Sialyl Lewis x antigen
KEGG glycan G00242
Also called: CA15-3; (Gal)1 (GlcNAc)1 (LFuc)1 (Neu5Ac)1

[Properties]
Mass: 820.8
Composition: (Gal)1 (GlcNAc)1 (LFuc)1 (Neu5Ac)1

[Pathways]
Epithelial cell signaling in Helicobacter pylori infection (map05120)

[Classification]
CD molecules > Carbohydrates
Blood groups and carbohydrate antigens [br08110.html] > Lewis blood group
Glycan epitopes [br08111.html]
Tumor markers [br08442.html] > Commonly used tumor markers
Cancer-associated carbohydrates [br08441.html] > Lewis / Cad antigen

[Comment]
Tumor marker: CA15-3/CA27.29, NCC-ST-439, CSLEX

[Cross-references]
CCSD
1804 1806 6610 6615 7494 7792 8075 10926 11191 14199 14568 20130 21241 22853 22972 23043 25243 25376 25839 27701 27704 27872 28240 28520 28523 28533 29386 29467 29532 30049 30267 30795 31039 31048 31336 31587 31613 31635 31649 31666 32072 32081 32265 32548 32817 33146 33195 33197 33552 33886 33917 34678 34685 34710 34850 34852 34853 34855 34912 34946 34983 35279 35613 35664 35700 35736 36201 36253 36554 36908 36925 36944 36960 37027 37261 37372 37573 37597 37599 38131 38173 38300 38317 38377 38646 38663 38702 39618 40371 40423 40608 41404 41555 41589 41878 42329 42388 42391 42393 42394 42412 42429 42494 42583 42772 42790 43028 43213 43343 43474 43477 43601 43811 43838 44018 44030 44229 44249 44250 44256 44276 44362 44459 44464 44509 44522 44541 44793 44877 44879 45616 45711 45860 45870 45878 45884 45892 45902 46006 46007 46010 46168 46233 46238 46239 46276 46367 46377 46447 46469 46492 46548 46708 46796 46810 46897 47401 47458 47499 47794 47822 47848 48043 48157 48366 48369 48370 48488 48544 48560 48914 49000 49045 49051 49148 49343 49496 49504 49514 49588 50145 50148 50789
GlyTouCan: G90387AM
JCGGDB: JCGG-STR028693

[References]
Schulz BL et al. Identification of two highly sialylated human tear-fluid DMBT1 isoforms: the major high-molecular-mass glycoproteins in human tears. Biochem J 366:511-20 (2002) PMID:12015815
